A drug group

Class
- Antineoplastic
- DG01918  Tyrosine kinase inhibitor
- DG01917  Receptor tyrosine kinase inhibitor
- DG03158  HER2 inhibitor
- Metabolizing enzyme substrate
- DG02918  CYP2C8 substrate
- DG01633  CYP3A/CYP3A4 substrate
- Metabolizing enzyme inhibitor
- DG01641  CYP2C8 inhibitor
- DG02852  CYP3A/CYP3A4 inhibitor
- Transporter inhibitor
- DG01622  ABCB1 inhibitor

This drug group is Tucatinib.
KEGG drug group DG03240

Members
- D11141  Tucatinib (USAN/INN)  <US>
- D12442  Tucatinib ethanolate (JAN)  <JP>

Comment
- ATC code: L01EH03
